Curated chemical-gene interactions, Comparative Toxicogenomics Database
Organism: Sus scrofa

Interactions in context:
- the compound inhibits the reaction [sulforaphane inhibits the reaction [Cisplatin results in decreased activity of NQO1 protein]] (PMID 20732396)

Compound: Dicumarol (MeSH D001728)
